# PS1-E-cadherin-catenin complex, epithelial

Organism: Canis lupus familiaris
Source: CORUM
Cell line: MDCK cells, epithelium
Purification: anti bait coimmunoprecipitation; cosedimentation through density gradients
Reference: PMID 10635315

Disruption of Ca(2+)-dependent cell-cell contacts reduces surface PS1 and the levels of PS1-E-cadherin complexes. PS1 concentrates at intercellular contacts in epithelial tissue; in brain it forms complexes with both E- and N-cadherin and concentrates at synaptic adhesions.

Subunits (4):
- CDH1 (cadherin 1): Cadherin-1
- CTNNA1 (catenin alpha 1): Catenin alpha 1
- CTNNB1 (catenin beta 1): Catenin beta-1
- PSEN1 (presenilin 1): Presenilin-1

Functions: single organismal cell-cell adhesion; cell-cell junction organization; cell-cell junction assembly; cell-cell junction
